A KEGG ortholog group

## Diseases
  Premature ovarian failure (H00627)
  Spermatogenic failure (H01282)

## Functional classification
  KEGG Orthology (KO) > Brite Hierarchies > Protein families: genetic information processing > Chromosome and associated proteins
  Chromosome and associated proteins > Eukaryotic type > Meiosis-specific proteins > Synaptonemal complex

The ortholog described above: synaptonemal complex central element protein 1
KEGG ortholog K19534
Symbol: SYCE1

## Genes in model organisms
  Homo sapiens (human): SYCE1
  Mus musculus (house mouse): Syce1
  Rattus norvegicus (rat): Syce1

## Cross-references
  GO: 0000795

## References
  Bolcun-Filas E et al. Mutation of the mouse Syce1 gene disrupts synapsis and suggests a link between synaptonemal complex structural components and DNA repair. PLoS Genet 5:e1000393 (2009) doi:10.1371/journal.pgen.1000393
  Hamer G et al. Characterization of a novel meiosis-specific protein within the central element of the synaptonemal complex. J Cell Sci 119:4025-32 (2006) doi:10.1242/jcs.03182
